EC 3.4.21.10: acrosin

Class: Hydrolases (EC 3.-.-.-) > Acting on peptide bonds (peptidases) (EC 3.4.-.-) > Serine endopeptidases (EC 3.4.21.-)
Reaction catalysed:
- Preferential cleavage: Arg-|-Xaa, Lys-|-Xaa
Comments:
- Inhibited by naturally occurring trypsin inhibitors.
- Occurs in spermatozoa.
- Belongs to peptidase family S1.

Swiss-Prot proteins (8 in 8 organisms):
- Capra hircus (Goat): ACR (P10626)
- Homo sapiens (Human): ACR (P10323)
- Meleagris gallopavo (Wild turkey): ACR (Q2UVH8)
- Mus musculus (Mouse): Acr (P23578)
- Oryctolagus cuniculus (Rabbit): ACR (P48038)
- Ovis aries (Sheep): ACR (Q9GL10)
- Rattus norvegicus (Rat): Acr (P29293)
- Sus scrofa (Pig): ACR (P08001)
